SL biosynthesis: Globotriaosylceramide (Gb3) synthesis from GlcCer by B4GALT5 and A4GALT (Human)
Organism: Homo sapiens
Type: Gene Ontology causal activity model

Activities:
1. UDP-galactose:glucosylceramide beta-1,4-galactosyltransferase activity, enabled by B4GALT5 [mutant phenotype: PMID 24498430]
   beta-D-glucosyl-N-acylsphingosine (located in lumenal side of trans-Golgi cisternae membrane) + UDP-alpha-D-galactose(2-) (located in lumenal side of trans-Golgi cisternae membrane) => beta-D-galactosyl-(1->4)-beta-D-glucosyl-(1<->1)-N-acylsphingosine (located in lumenal side of trans-Golgi cisternae membrane) [PMID 24498430]
   occurs in: lumenal side of trans-Golgi cisternae membrane [PMID 33749896]
   part of: lactosylceramide biosynthetic process [PMID 24498430]
   General: Rhea:31495

2. lactosylceramide 4-alpha-galactosyltransferase activity, enabled by A4GALT [direct assay: PMID 10747952]
   beta-D-galactosyl-(1->4)-beta-D-glucosyl-(1<->1)-N-acylsphingosine (located in lumenal side of trans-Golgi cisternae membrane) + UDP-alpha-D-galactose(2-) (located in lumenal side of trans-Golgi cisternae membrane) => alpha-D-galactosyl-(1->4)-beta-D-galactosyl-(1->4)-beta-D-glucosylceramide (located in lumenal side of trans-Golgi cisternae membrane) [PMID 10747952]
   occurs in: lumenal side of trans-Golgi cisternae membrane [PMID 33749896]
   part of: globoside biosynthetic process [PMID 10747952]
   General: Rhea:11924

Gene products: A4GALT, B4GALT5